Pathway: methanogenesis from CO(2)
Organism: Methanocaldococcus fervens (strain DSM 4213 / JCM 15782 / AG86) (Methanococcus fervens)

Class: One-carbon metabolism

Sub-pathway: methyl-coenzyme M from 5,10-methylene-5,6,7,8-tetrahydromethanopterin
Step 2 of 2: Tetrahydromethanopterin S-methyltransferase subunit A, gene mtrA (Mefer_0943), UniProt C7P879, EC 7.2.1.4
  5-methyl-5,6,7,8-tetrahydromethanopterin + coenzyme M + 2 Na(+)(in) = 5,6,7,8-tetrahydromethanopterin + methyl-coenzyme M + 2 Na(+)(out) [RHEA:53492]
  Cofactors: 5-hydroxybenzimidazolylcob(I)amide
  Location: Cell membrane; Single-pass membrane protein
  Evidence for the pathway: by sequence model
